Tetrahydrofolate interconversion in Streptococcus pneumoniae (strain CGSP14)

Class: One-carbon metabolism

Member: Formate--tetrahydrofolate ligase, gene fhs (SPCG_1073), UniProt B2IPQ3, EC 6.3.4.3
  (6S)-5,6,7,8-tetrahydrofolate + formate + ATP = (6R)-10-formyltetrahydrofolate + ADP + phosphate [RHEA:20221]
  Evidence for the pathway: by sequence model
Member: Serine hydroxymethyltransferase, gene glyA (SPCG_1002), UniProt B2IPI0, EC 2.1.2.1
  (6R)-5,10-methylene-5,6,7,8-tetrahydrofolate + glycine + H2O = (6S)-5,6,7,8-tetrahydrofolate + L-serine [RHEA:15481]
  Cofactors: pyridoxal 5'-phosphate
  Location: Cytoplasm
  Evidence for the pathway: by sequence model
